E3 ubiquitin-protein ligase RBBP6
KEGG ortholog K10624
Symbol: RBBP6
EC: 2.3.2.27

Functional classification
  KEGG Orthology (KO) > Brite Hierarchies > Protein families: genetic information processing > Ubiquitin system
  Enzymes > 2. Transferases > 2.3  Acyltransferases > 2.3.2  Aminoacyltransferases > 2.3.2.27  RING-type E3 ubiquitin transferase
  Ubiquitin system > Ubiquitin ligases (E3) > U-box type E3

Genes in model organisms
  Homo sapiens (human): RBBP6
  Mus musculus (house mouse): Rbbp6
  Drosophila melanogaster (fruit fly): snama
  Arabidopsis thaliana (thale cress): AT4G17410, AT5G47430
  Rattus norvegicus (rat): Rbbp6
  Danio rerio (zebrafish): 100005157
  Oryza sativa japonica (Japanese rice): 4332754, 4333626, 4348695

References
  Li L et al. PACT is a negative regulator of p53 and essential for cell growth and embryonic development. Proc Natl Acad Sci U S A 104:7951-6 (2007) PMID:17470788
  Pugh DJ et al. DWNN, a novel ubiquitin-like domain, implicates RBBP6 in mRNA processing and ubiquitin-like pathways. BMC Struct Biol 6:1 (2006) PMID:16396680
